A KEGG organism pathway
Organism: Homo sapiens (human) (Eukaryotes > Animals > Mammals > Primates)

## Genes
  PSME3 (10197): proteasome activator subunit 3 [K06698]
  PSMD14 (10213): proteasome 26S subunit, non-ATPase 14 [K03030]
  ADRM1 (11047): ADRM1 26S proteasome ubiquitin receptor [K06691]
  PSMB11 (122706): proteasome subunit beta 11 [K11598; EC 3.4.25.1]
  PSMA8 (143471): proteasome 20S subunit alpha 8 [K02731; EC 3.4.25.1]
  PSME4 (23198): proteasome activator subunit 4 [K06699]
  IFNG (3458): interferon gamma [K04687]
  POMP (51371): proteasome maturation protein [K11599]
  PSMA1 (5682): proteasome 20S subunit alpha 1 [K02725; EC 3.4.25.1]
  PSMA2 (5683): proteasome 20S subunit alpha 2 [K02726; EC 3.4.25.1]
  PSMA3 (5684): proteasome 20S subunit alpha 3 [K02727; EC 3.4.25.1]
  PSMA4 (5685): proteasome 20S subunit alpha 4 [K02728; EC 3.4.25.1]
  PSMA5 (5686): proteasome 20S subunit alpha 5 [K02729; EC 3.4.25.1]
  PSMA6 (5687): proteasome 20S subunit alpha 6 [K02730; EC 3.4.25.1]
  PSMA7 (5688): proteasome 20S subunit alpha 7 [K02731; EC 3.4.25.1]
  PSMB1 (5689): proteasome 20S subunit beta 1 [K02732; EC 3.4.25.1]
  PSMB2 (5690): proteasome 20S subunit beta 2 [K02734; EC 3.4.25.1]
  PSMB3 (5691): proteasome 20S subunit beta 3 [K02735; EC 3.4.25.1]
  PSMB4 (5692): proteasome 20S subunit beta 4 [K02736; EC 3.4.25.1]
  PSMB5 (5693): proteasome 20S subunit beta 5 [K02737; EC 3.4.25.1]
  PSMB6 (5694): proteasome 20S subunit beta 6 [K02738; EC 3.4.25.1]
  PSMB7 (5695): proteasome 20S subunit beta 7 [K02739; EC 3.4.25.1]
  PSMB8 (5696): proteasome 20S subunit beta 8 [K02740; EC 3.4.25.1]
  PSMB9 (5698): proteasome 20S subunit beta 9 [K02741; EC 3.4.25.1]
  PSMB10 (5699): proteasome 20S subunit beta 10 [K02733; EC 3.4.25.1]
  PSMC1 (5700): proteasome 26S subunit, ATPase 1 [K03062]
  PSMC2 (5701): proteasome 26S subunit, ATPase 2 [K03061]
  PSMC3 (5702): proteasome 26S subunit, ATPase 3 [K03065]
  PSMC4 (5704): proteasome 26S subunit, ATPase 4 [K03063]
  PSMC5 (5705): proteasome 26S subunit, ATPase 5 [K03066]
  PSMC6 (5706): proteasome 26S subunit, ATPase 6 [K03064]
  PSMD1 (5707): proteasome 26S subunit, non-ATPase 1 [K03032]
  PSMD2 (5708): proteasome 26S subunit ubiquitin receptor, non-ATPase 2 [K03028]
  PSMD3 (5709): proteasome 26S subunit, non-ATPase 3 [K03033]
  PSMD4 (5710): proteasome 26S subunit ubiquitin receptor, non-ATPase 4 [K03029]
  PSMD7 (5713): proteasome 26S subunit, non-ATPase 7 [K03038]
  PSMD8 (5714): proteasome 26S subunit, non-ATPase 8 [K03031]
  PSMD9 (5715): proteasome 26S subunit, non-ATPase 9 [K06693]
  PSMD11 (5717): proteasome 26S subunit, non-ATPase 11 [K03036]
  PSMD12 (5718): proteasome 26S subunit, non-ATPase 12 [K03035]
  PSMD13 (5719): proteasome 26S subunit, non-ATPase 13 [K03039]
  PSME1 (5720): proteasome activator subunit 1 [K06696]
  PSME2 (5721): proteasome activator subunit 2 [K06697]
  SEM1 (7979): SEM1 26S proteasome subunit [K10881]
  PSMF1 (9491): proteasome inhibitor subunit 1 [K06700]
  PSMD6 (9861): proteasome 26S subunit, non-ATPase 6 [K03037]

The pathway described above: Proteasome - Homo sapiens (human)
KEGG pathway hsa03050
Class: Genetic Information Processing > Folding, sorting and degradation

The proteasome is a protein-destroying apparatus involved in many essential cellular functions, such as regulation of cell cycle, cell differentiation, signal transduction pathways, antigen processing for appropriate immune responses, stress signaling, inflammatory responses, and apoptosis. It is capable of degrading a variety of cellular proteins in a rapid and timely fashion and most substrate proteins are modified by ubiquitin before their degradation by the proteasome. The proteasome is a large protein complex consisting of a proteolytic core called the 20S particle and ancillary factors that regulate its activity in various ways. The most common form is the 26S proteasome containing one 20S core particle and two 19S regulatory particles that enable the proteasome to degrade ubiquitinated proteins by an ATP-dependent mechanism. Another form is the immunoproteasome containing two 11S regulatory particles, PA28 alpha and PA28 beta, which are induced by interferon gamma under the conditions of intensified immune response. Other regulatory particles include PA28 gamma and PA200. Although PA28 gamma also belongs to a family of activators of the 20S proteasome, it is localized within the nucleus and forms a homoheptamer. PA28 gamma has been implicated in the regulation of cell cycle progression and apoptosis. PA200 has been identified as a large nuclear protein that stimulates proteasomal hydrolysis of peptides.

## Network elements
  26S proteasome-mediated protein degradation (N01029): (Protein+UB) -- 26S -> Peptide

## Drugs
  Bortezomib (JAN/USAN/INN); Carfilzomib (JAN/USAN/INN); Marizomib (USAN/INN); Delanzomib (USAN); Ixazomib (USAN); Ixazomib citrate (JAN/USAN); Bortezomib hydrate (JAN); Zetomipzomib (USAN/INN); Zetomipzomib maleate (USAN)

## Related pathways
  Ubiquitin mediated proteolysis

## References
  Hirano Y et al. Large- and small-scale purification of mammalian 26S proteasomes. Methods Enzymol 399:227-40 (2005) doi:10.1016/S0076-6879(05)99015-0
  Saeki Y and Tanaka K. Cell biology: two hands for degradation. Nature 453:460-1 (2008) doi:10.1038/453460a
  Smith DM et al. Proteasomes and their associated ATPases: a destructive combination. J Struct Biol 156:72-83 (2006) doi:10.1016/j.jsb.2006.04.012
  Strehl B et al. Interferon-gamma, the functional plasticity of the ubiquitin-proteasome system, and MHC class I antigen processing. Immunol Rev 207:19-30 (2005) doi:10.1111/j.0105-2896.2005.00308.x
  Darwin KH. Prokaryotic ubiquitin-like protein (Pup), proteasomes and pathogenesis. Nat Rev Microbiol 7:485-91 (2009) doi:10.1038/nrmicro2148
  Tomko RJ Jr and Hochstrasser M. Molecular architecture and assembly of the eukaryotic proteasome. Annu Rev Biochem 82:415-45 (2013) doi:10.1146/annurev-biochem-060410-150257
  Budenholzer L et al. Proteasome Structure and Assembly. J Mol Biol 429:3500-3524 (2017) doi:10.1016/j.jmb.2017.05.027
  Cloos J et al. (Immuno)proteasomes as therapeutic target in acute leukemia. Cancer Metastasis Rev 36:599-615 (2017) doi:10.1007/s10555-017-9699-4
  Sakata E et al. Localization of the proteasomal ubiquitin receptors Rpn10 and Rpn13 by electron cryomicroscopy. Proc Natl Acad Sci U S A 109:1479-84 (2012) doi:10.1073/pnas.1119394109
